Pathway figure: Fatty acid metabolism, glycolysis, and tricarboxylic acid cycle (TCA) cycle
Paper: Role of Metabolism in Bone Development and Homeostasis. Akiko Suzuki, et al. Int J Mol Sci. 2020 Dec;21(23):8992. PMC7729585, F2
Possible Homo sapiens genes, matched automatically to the figure's text: SLC2A1, PPT1, ACSBG2, SLC37A4, CPT2, ALDOB, PDK4, PDK1, PDK3, PDK2, PDC, ME2, MCAT, IDH1, SDHC

Caption: Fatty acid metabolism, glycolysis, and tricarboxylic acid cycle (TCA) cycle. Fatty acid biosynthesis, fatty acid elongation, glycolysis pathway, and TCA cycle were drawn based on maps from the KEGG website; 6PGD, 6-phosphogluconate dehydrogenase, decarboxylating; ACSBG2, acyl-CoA synthetase bubblegum family member 2; ALDOB, aldolase, fructose-bisphosphate B; CPT2, carnitine palmitoyltransferase 2; FPP, farnesyl pyrophosphate; G6Pase, glucose 6-phosphatase; IDH1, isocitrate dehydrogenase (NADP(+)) 1; MCAT, malonyl-CoA-acyl carrier protein transacylase; ME2, malic enzyme 2; PDC, pyruvate dehydrogenase complex; PDK1, pyruvate dehydrogenase kinase 1; PPT1, palmitoyl-protein thioesterase 1; SDHC, succinate dehydrogenase complex subunit C; SLC24A1, solute carrier family 24 member 1; SLC37A4, solute carrier family 37 member 4.
